2-amino-3,8-dimethylimidazo(4,5-f)quinoxaline
organism not stated, Comparative Toxicogenomics Database, MeSH C036990

Interactions in context:
- CYP1A2 protein results in increased hydroxylation of 2-amino-3,8-dimethylimidazo(4,5-f)quinoxaline (PMID 20448087)
